SynGO synapse annotation of Ctnnd1
GO-CAM causal activity model. Organism: Rattus norvegicus.
Rationale: Electron microscopy of the CA1 and CA3 regions using peroxidase-based staining of catenin delta/p120catenin, indicates expression in the presynaptic compartment, associated with the active zone region. Antibody info: 'Two monoclonal anti- bodies (mAbs) raised against p120ctn were used. mAb pp120 has been raised against p120ctn carboxyl-terminal amino acids 790-911 and recognizes all known p120ctn isoforms. mAb 6H11 was raised against the amino-terminal region of p120ctn, amino acids 8-349, and recognizes spe- cifically isoforms 1 and 2 of p120ctn'.. Experimental description: Immunoelectron microscopy Adult rats were transcardially perfused with 4% parafor- maldehyde/0.1% glutaraldehyde in 0.1 M phosphate buffer (pH 7.4). Brains were dissected and immersed in the fixative solution for 3 h. Vibratome sections were cut in the coronal plane and collected in PBS.
Gene products: Ctnnd1

Annotated activities:
1. activity of Ctnnd1 [PMID 12727444]
   occurs in: postsynaptic density, intracellular component (part of glutamatergic synapse (part of cerebellum)) [PMID 12727444]

2. activity of Ctnnd1 [PMID 12727444]
   occurs in: postsynaptic density, intracellular component (part of hippocampal mossy fiber to CA3 synapse) [PMID 12727444]

3. activity of Ctnnd1 [PMID 12727444]
   occurs in: postsynaptic density, intracellular component (part of glutamatergic synapse (part of hippocampal formation)) [PMID 12727444]

4. activity of Ctnnd1 [PMID 12727444]
   occurs in: postsynaptic density, intracellular component (part of Schaffer collateral - CA1 synapse) [PMID 12727444]